Target: SLC44A4
Organism: Homo sapiens
Identifier: Q53GD3
Protein name: Choline transporter-like protein 4

Regulation collected from pathway and interaction resources:
FOXP3 (Forkhead box protein P3) regulates transcription of SLC44A4 [HTRIdb; PMID 20554955]
Transcription factors without a cited paper, each regulates transcription of SLC44A4: E2F4 [PAZAR, RegNetwork, TRED, DoRothEA confidence A]

Intercellular roles and location: cell surface, plasma membrane, receptor, transmembrane, transporter